Enzyme: hexaprenyl diphosphate synthase [(2E,6E)-farnesyl-diphosphate specific]
EC 2.5.1.83
Class: Transferases > Transferring alkyl or aryl groups, other than methyl groups > Transferring alkyl or aryl groups, other than methyl groups (only sub-subclass identified to date)
Systematic name: (2E,6E)-farnesyl-diphosphate:3-methylbut-3-en-1-yl-diphosphate farnesyltranstransferase (adding 3 units of 3-methylbut-3-en-1-yl)
Also called: HexPS (ambiguous); hexaprenyl pyrophosphate synthetase (ambiguous); hexaprenyl diphosphate synthase (ambiguous); (2E,6E)-farnesyl-diphosphate:isopentenyl-diphosphate farnesyltranstransferase (adding 3 isopentenyl units)

[Reaction]
  (2E,6E)-farnesyl diphosphate + 3 (3-methylbut-3-en-1-yl diphosphate) = 3 diphosphate + all-trans-hexaprenyl diphosphate

[Reactions in KEGG]
  trans,trans-Farnesyl diphosphate + 3 Isopentenyl diphosphate <=> all-trans-Hexaprenyl diphosphate + 3 Diphosphate (R09245)

[Substrates]
  (2E,6E)-farnesyl diphosphate; 3-methylbut-3-en-1-yl diphosphate

[Products]
  diphosphate; all-trans-hexaprenyl diphosphate

[Pathways]
  Terpenoid backbone biosynthesis (map00900)
  Biosynthesis of secondary metabolites (map01110)

[Comment]
  The enzyme prefers farnesyl diphosphate to geranylgeranyl diphosphate as an allylic substrate and does not show activity for geranyl diphosphate and prenyl diphosphate [1].

[Orthologs]
  hexaprenyl diphosphate synthase large subunit (hexs-b, K21275)
  hexaprenyl diphosphate synthase small subunit (hexs-a, K21274)
  hexaprenyl diphosphate synthase (hexPS, COQ1, K05355): budding yeast COQ1

[History]
  EC 2.5.1.83 created 1984 as EC 2.5.1.33, part transferred 2010 to EC 2.5.1.83

[References]
  Fujii H et al. Hexaprenyl pyrophosphate synthetase from Micrococcus luteus B-P 26. Separation of two essential components. J Biol Chem 257:14610-2 (1982) PMID:7174655
  Shimizu N et al. Molecular cloning, expression, and characterization of the genes encoding the two essential protein components of Micrococcus luteus B-P 26 hexaprenyl diphosphate synthase. J Bacteriol 180:1578-81 (1998) PMID:9515931
  Nagaki M et al. Artificial substrates of medium-chain elongating enzymes, hexaprenyl- and heptaprenyl diphosphate synthases. Bioorg Med Chem Lett 11:2157-9 (2001) PMID:11514159
